Inhibition of brain insulin-degrading enzyme (IDE) leads to cognitive decline (adult)
Adverse outcome pathway 652, AOP-Wiki. Short name: IDE and cognitive decline

Events in order:
1. Molecular initiating event: Brain insulin-degrading enzyme (IDE), inhibition [molecular level]
2. Key event: Brain amyloid-beta (Aβ) accumulation, increased [cellular level]
3. Key event: Hyperphosphorylation of Tau [cellular level]
4. Key event: Synaptic dysfunction [organ level]
5. Adverse outcome: Cognitive Decline [individual level]

Causal links:
- Brain insulin-degrading enzyme (IDE), inhibition leads to Brain amyloid-beta (Aβ) accumulation, increased (adjacent)
- Brain amyloid-beta (Aβ) accumulation, increased leads to Hyperphosphorylation of Tau (adjacent)
- Hyperphosphorylation of Tau leads to Synaptic dysfunction (adjacent)
- Synaptic dysfunction leads to Cognitive Decline (adjacent)
- Brain amyloid-beta (Aβ) accumulation, increased leads to Cognitive Decline (non-adjacent)

Known modulating factors:
Modulating Factor (MF) | Influence or Outcome | KER(s) involved
| |